Lipopolysaccharide biosynthesis in Neisseria meningitidis serogroup A / serotype 4A (strain DSM 15465 / Z2491)

Class: Bacterial outer membrane biogenesis

Member: 2-dehydro-3-deoxyphosphooctonate aldolase, gene kdsA (NMA1493), UniProt Q9JU48, EC 2.5.1.55
  D-arabinose 5-phosphate + phosphoenolpyruvate + H2O = 3-deoxy-alpha-D-manno-2-octulosonate-8-phosphate + phosphate [RHEA:14053]
  Location: Cytoplasm
  Evidence for the pathway: by sequence model
Member: 3-deoxy-manno-octulosonate cytidylyltransferase, gene kdsB (NMA0875), UniProt A1IQS6, EC 2.7.7.38
  3-deoxy-alpha-D-manno-oct-2-ulosonate + CTP = CMP-3-deoxy-beta-D-manno-octulosonate + diphosphate [RHEA:23448]
  Location: Cytoplasm
  Evidence for the pathway: by sequence model
